One subsystem of Moore2023 - Gloeocapsopsis dulcis model  (BioModels MODEL2303050001), a genome-scale metabolic model of Gloeocapsopsis dulcis: 3 reactions.
The model assigns no subsystems; reactions are grouped by the KEGG pathway of their KEGG reaction, so a group may be only a fragment of its pathway.

1. (S)-3-Hydroxybutanoyl-CoA:NAD+ oxidoreductase, EC 1.1.1.211, 1.1.1.35
   NAD + (S)-3-Hydroxybutyryl-CoA ⇌ NADH + H+ + Acetoacetyl-CoA  (cytosol)

2. 6-Amino-2-oxohexanoate cyclation
   2-Oxo-6-aminocaproate → H2O + H+ + delta1-Piperideine-2-carboxylate  (cytosol)

3. L-lysine carboxy-lyase (cadaverine-forming), EC 4.1.1.18
   L-Lysine + H+ → CO2 + Cadaverine  (cytosol)

Subsystem: Lysine degradation